Pathway figure: Mitochondrial NAD+/NADH Redox State and Diabetic Cardiomyopathy
Paper: Mitochondrial NAD+/NADH Redox State and Diabetic Cardiomyopathy. Jessica M. Berthiaume, et al. Antioxid Redox Signal. 2019 Jan 20;30(3):375-398. PMC6306679, FIG. 3.

Caption: The four main redox couples governing the redox balance in cardiac mitochondria (NAD+/NADH, NADP+/NADPH, GSH/GSSG, and TrxSH2/TrxSS) are hinged by NNT. Normal cardiomyocytes maintain a constant NAD pool mostly by converting biosynthetic precursors via the salvage pathway rather than de novo synthesis [not shown in the figure, revised in ()]. Mitochondrial NAD content is increased by the import of cytosolic NAD through hypothetical transport mechanisms () that were identified in many species but not in mammals. However, it is believed that a bi-directional mitochondrial-cytosol transport system exists for both NAD and its precursors because exogenously added NAD leads to a greater accumulation in mitochondria than the cytosol (). NAD+ is both a coenzyme for redox enzymes and an enzyme substrate for nonredox reactions in which the adenine diphosphate ribose moiety of NAD+ is cleaved, leading to the depletion of the NAD pool (not shown). Nicotinamide adenine nucleotide (NAD+) is a phosphate acceptor being converted to the phosphorylated form, NADP, via the enzyme NAD kinase (). Only the cytosolic isoform of the NAD kinase is depicted in the figure. Therefore, NAD+ is a precursor for NADP. Both NAD+ and NADP+ are hybrid acceptors, and are converted to the reduced forms, NADH and NADPH. NADH transfers reducing equivalents that are derived from fuel oxidation, and, therefore, the NAD+/NADH couple is critical for energy generation. The NADPH/NADP+ redox couple is central to anabolism and antioxidant defense by donating electrons to glutathione (GSH/GSSG) and thioredoxin [Trx(SH)2/TrxSS)] systems, both of which are critical in scavenging H2O2 (generated from superoxide, O•2, by dismutation) via the enzymes GR, GPx, and thioredoxin reductase-Prx, respectively. Mitochondrial antioxidant system is mirrored by a similar scavenging mechanism in the cytosol. In these reactions, the reduced and oxidized members of the redox couples interconvert but are not consumed. Unlike these antioxidant mechanisms, catalase, which also scavenges H2O2, does not require reducing equivalents from NADPH for its function. Mitochondrial NADH/NAD+ and NADPH/NADP+ redox couples are linked by the enzyme NNT that reduces NADP+ at the expense of NADH oxidation and utilizing the mitochondrial IM proton motive force to drive this process. NNT maintains mitochondrial matrix NADPH/NADP+ pool in a reduced form, and it is a physiologically relevant source of NADPH to drive the enzymatic degradation of H2O2. The figure shows that the mitochondrial redox state of the NADH/NAD+ and NADPH/NADP+ redox couples are maintained different as the nucleotides have different metabolic roles. The NADH/NAD+ pool supports the divergent transfer of electrons from fuel substrates to both the ETC and antioxidant system via NNT, and thus is only partially reduced in comparison to NADPH/NADP+. NNT maintains the NADPH/NADP+ ratio several fold higher than the NADH/NAD+ (). Cytosolic NADPH is regenerated via the pentose phosphate pathway, and redox reactions are catalyzed by isocitrate dehydrogenase, malic enzyme, aldehyde dehydrogenase, and methylene tetrahydropholate dehydrogenase (). The cytosolic NADH is imported in mitochondria by redox shuttles, most commonly the M-A and glycerol 3 phosphate shuttles (G3P). GPx, glutathione peroxidase; GR, glutathione reductase; GSH, glutathione; GSSG, glutathione disulfide; H2O2, hydrogen peroxide; NNT, nicotinamide nucleotide transhydrogenase; M-A, malate-aspartate; Prx, peroxiredoxin. To see this illustration in color, the reader is referred to the web version of this article at www.liebertpub.com/ars
